SBML model, repository sybila/biodivine-boolean-models: Signal Transduction in Fibroblasts (part 1 of 4)

Publication: PMID 18250321

This model represents a set of generic, commonly expressed receptor signaling pathways, including EGFR, G-protein-coupled receptor (alpha i, alpha q, alpha 12/13, and alpha s ligands), integrin, and stress pathways.

Compartments: extracellular; cytosol

Species
- Stress: symbol S_14; in extracellular; fixed
- IL1_TNF: symbol S_23; in extracellular; fixed
- alpha_qL: symbol S_34; in extracellular; fixed
- alpha_1213L: symbol S_36; in extracellular; fixed
- alpha_iL: symbol S_46; in extracellular; fixed
- ExtPump: symbol S_85; in extracellular; fixed
- ECM: symbol S_97; in extracellular; fixed. Extracellular matrix protein 1 [Homo sapiens (human)]
- alpha_sL: symbol S_119; in extracellular; fixed
- EGF: symbol S_123; in extracellular; fixed. Epidermal growth factor UniProt ID: P01133 Gene Name: EGF Gene ID: 1950
- ARF: symbol S_1; in cytosol; initial 0; levels 0-1. ADP ribosylation factor family of GTP-binding proteins
- PIP2_45: symbol S_2; in cytosol; initial 0; levels 0-1. Phosphatidylinositol-4,5-biphosphate.
- Gbg_s: symbol S_3; in cytosol; initial 0; levels 0-1
- AC: symbol S_4; in cytosol; initial 0; levels 0-1. adenylate cyclase
- Raf_Rest: symbol S_5; in cytosol; initial 0; levels 0-1
- p38: symbol S_6; in cytosol; initial 0; levels 0-1. Mitogen-activated protein kinase 14 UniProt ID: Q16539
- AA: symbol S_7; in cytosol; initial 0; levels 0-1. AA is activated by PLA2 [1], Lewis, [5], Akiba, [7], Cummings, [2].
- RhoK: symbol S_8; in cytosol; initial 0; levels 0-1
- Pix_Cool: symbol S_9; in cytosol; initial 0; levels 0-1. Cool/Pix proteins
- Trafs: symbol S_10; in cytosol; initial 0; levels 0-1
- AND_34: symbol S_11; in cytosol; initial 0; levels 0-1
- CaMK: symbol S_12; in cytosol; initial 0; levels 0-1. Uniprot ID: Q16566
- alpha_qR: symbol S_13; in cytosol; initial 0; levels 0-1
- Graf: symbol S_15; in cytosol; initial 0; levels 0-1
- RhoGDI: symbol S_16; in cytosol; initial 0; levels 0-1
- alpha_1213R: symbol S_17; in cytosol; initial 0; levels 0-1
- CaMKK: symbol S_18; in cytosol; initial 0; levels 0-1
- DOCK180: symbol S_19; in cytosol; initial 0; levels 0-1. Dedicator of cytokinesis 1 [Homo sapiens(human)] U
- MLK2: symbol S_20; in cytosol; initial 0; levels 0-1
- EGFR: symbol S_21; in cytosol; initial 0; levels 0-1. EGFR_PM is ON when EGF AND (PKC is OFF), unless ({EGF AND Cbl} are ON} AND PKC is OFF). Independently of that, EGFR_PM can also be ON if (PKC AND Ca) are ON AND (alpha-q_R OR alpha-i_R OR alpha-12_13_R) are ON. PTP1b is a negative regulator, but because it is more involved in the recycling endosome (not included in our network), it will fall out of logic {[30], [3], Bourdeau}. ==[[EGFR_PM]]== =
- Trx: symbol S_22; in cytosol; initial 0; levels 0-1
- Raf_Loc: symbol S_24; in cytosol; initial 0; levels 0-1
- Palpha_sR: symbol S_25; in cytosol; initial 0; levels 0-1
- Gbg_q: symbol S_26; in cytosol; initial 0; levels 0-1
- PKC: symbol S_27; in cytosol; initial 0; levels 0-1. The protein kinase c family consists of 15 isozymes in humans [49]. Protein Kinase C alpha Uniprot ID: P17252 Gene Name: PRKCA Gene ID:5578
- alpha_sR: symbol S_28; in cytosol; initial 0; levels 0-1
- PLC_B: symbol S_29; in cytosol; initial 0; levels 0-1. Uniprot ID: Q9NQ66
- Tpl2: symbol S_30; in cytosol; initial 0; levels 0-1. Mitogen-activated protein kinase kinase kinase 8 [Homo sapiens (human)] UniProt Accession ID: P41279
- B_Parvin: symbol S_31; in cytosol; initial 0; levels 0-1. Beta Parvin
- PKA: symbol S_32; in cytosol; initial 0; levels 0-1
- Rap1: symbol S_33; in cytosol; initial 0; levels 0-1. Uniprot ID: P18613
- Rho: symbol S_35; in cytosol; initial 0; levels 0-1
- Gai: symbol S_37; in cytosol; initial 0; levels 0-1. Guanine nucleotide binding protein (G protein) alpha
- PDK1: symbol S_38; in cytosol; initial 0; levels 0-1. 3-phosphoinositide-dependent protein kinase 1 Uniprot ID: Q15118 Gene Name: PDPK1
- RGS: symbol S_39; in cytosol; initial 0; levels 0-1
- GCK: symbol S_40; in cytosol; initial 0; levels 0-1
- Palpha_1213R: symbol S_41; in cytosol; initial 0; levels 0-1
- Cas: symbol S_42; in cytosol; initial 0; levels 0-1. Uniprot ID: P56945
- Raf: symbol S_43; in cytosol; initial 0; levels 0-1. Zinc fingers and homeoboxes 2 [Homosapiens (human)] Uniprot ID: P04049
- Crk: symbol S_44; in cytosol; initial 0; levels 0-1. v-crk sarcoma virus CT10 oncogene homolog Uniprot ID: P07333 Gene Name: CRK
- Erk: symbol S_45; in cytosol; initial 0; levels 0-1. mitogen-activated protein kinase Mitogen-activated protein kinase 1 UniProt ID: P28482
- PI5K: symbol S_47; in cytosol; initial 0; levels 0-1. Phosphatidylinositol 4-phosphate 5-kinase.
- alpha_iR: symbol S_48; in cytosol; initial 0; levels 0-1
- RKIP: symbol S_49; in cytosol; initial 0; levels 0-1
- Tiam: symbol S_50; in cytosol; initial 0; levels 0-1. Uniprot ID: Q13009
- cAMP: symbol S_51; in cytosol; initial 0; levels 0-1. Cyclic AMP Uniprot ID: P49913
- RalBP1: symbol S_52; in cytosol; initial 0; levels 0-1
- MLK3: symbol S_53; in cytosol; initial 0; levels 0-1. Mitogen-activated protein kinase kinase kinase 11 UniProt ID: Q16584
- NIK: symbol S_54; in cytosol; initial 0; levels 0-1. Mitogen-activated protein kinase kinase kinase 14 [Homo sapiens (human)]
- CaM: symbol S_55; in cytosol; initial 0; levels 0-1. Calmodulin calcium-binding messenger protein Uniprot ID: P62158
- PI4K: symbol S_56; in cytosol; initial 0; levels 0-1
- PTPPEST: symbol S_57; in cytosol; initial 0; levels 0-1
- B_Arrestin: symbol S_58; in cytosol; initial 0; levels 0-1. Beta-adrenergic receptor kinase 1 UniProt ID: P25098
- RasGRF_GRP: symbol S_59; in cytosol; initial 0; levels 0-1
- TAK1: symbol S_60; in cytosol; initial 0; levels 0-1. MAP3K7 = mitogen-activated protein kinase kinase kinase 7 UniProt ID: O43318 Gene Name: MAP3K7
- Myosin: symbol S_61; in cytosol; initial 0; levels 0-1
- PAK: symbol S_62; in cytosol; initial 0; levels 0-1. Uniprot ID: Q13177 Uniprot ID: Q13153
- PLA2: symbol S_63; in cytosol; initial 0; levels 0-1
- Nck: symbol S_64; in cytosol; initial 0; levels 0-1. NCK adaptor protein 1 UniProt ID: P16333
- PIP_4: symbol S_65; in cytosol; initial 0; levels 0-1
- Csk: symbol S_66; in cytosol; initial 0; levels 0-1. C-terminal Src kinase Csk regulation has been reviewed in [18] Uniprot ID: P41240
- PP2A: symbol S_67; in cytosol; initial 0; levels 0-1. PP2A consists of a common heterodimeric core enzyme, composed of a 36 kDa catalytic subunit (subunit C) and a 65 kDa constant regulatory subunit (PR65 or subunit A), that associates with a variety of regulatory subunits [10]. Proteins that associate with the core dimer include three families of regulatory subunits B (the R2/B/PR55/B55, R3/B''/PR72/PR130/PR59 and R5/B'/B56 families), the 48 kDa variable regulatory
- PI3K: symbol S_68; in cytosol; initial 0; levels 0-1. phosphoinositide-3-kinase catalytic, alpha polypeptide (PIK3CA) UniProt Accession ID: P42336 catalytic, beta polypeptide (PIK3CB) UniProt Accessio
- p90RSK: symbol S_69; in cytosol; initial 0; levels 0-1. Ribosomal protein S6 kinase, 90kDa polypeptide 1 Uniprot ID: Q9UK32
- PDE4: symbol S_70; in cytosol; initial 0; levels 0-1
- Mek: symbol S_71; in cytosol; initial 0; levels 0-1. mitogen-activated protein kinase kinase 1 MAP2K5: UniProt Accession ID: Q13163 MAP2K6: UniProt Accession ID: P52564 MAP2K3: UniProt Accession ID: P467
- MLCK: symbol S_72; in cytosol; initial 0; levels 0-1
- Arp_23: symbol S_73; in cytosol; initial 0; levels 0-1. Uniprot ID: P61160
- Actin: symbol S_74; in cytosol; initial 0; levels 0-1. Actin (Homo sapiens) Uniprot ID: P60709 Gene Name: ACTB Gene ID: 60
- Integrins: symbol S_75; in cytosol; initial 0; levels 0-1. Integrin, alpha 5(fibronectin re
- SHP2: symbol S_76; in cytosol; initial 0; levels 0-1. Tyrosine-protein phosphatase non-receptor type 11 UniProt ID: Q06124 Gene Name: PTPN11
- MKK6: symbol S_77; in cytosol; initial 0; levels 0-1. Mitogen-activated protein kinase kinase 6 UniProt ID: P52564
- Raf_DeP: symbol S_78; in cytosol; initial 0; levels 0-1
- p115RhoGEF: symbol S_79; in cytosol; initial 0; levels 0-1
- PA: symbol S_80; in cytosol; initial 0; levels 0-1. Phosphatidic acid PubChem ID:
- Shc: symbol S_81; in cytosol; initial 0; levels 0-1. Src homology 2 domain containing transforming protein 1 UniProt ID:P29353 Gene Name: SHC1 Gene ID: 6464
- Src: symbol S_82; in cytosol; initial 0; levels 0-1. v-src avian sarcoma (Schmidt-Ruppin A-2) viral oncogene homolog [Homo sapiens(human)]
- PTEN: symbol S_83; in cytosol; initial 0; levels 0-1. Phosphatase and tensin homolog Also known as: Phosphatidylinositol 3,4,5-trisphosphate 3-phosphatase and dual-specificity protein phosphatase PTEN UniProt ID: P60484
- Gaq: symbol S_84; in cytosol; initial 0; levels 0-1. Uniprot ID: P50148
- WASP: symbol S_86; in cytosol; initial 0; levels 0-1. Uniprot ID: P42768
- Gbg_i: symbol S_87; in cytosol; initial 0; levels 0-1
- SAPK: symbol S_88; in cytosol; initial 0; levels 0-1. Uniprot ID: Q15759 Uniprot ID: P45983
- MKK7: symbol S_89; in cytosol; initial 0; levels 0-1. Mitogen-activated protein kinase kinase 7 UniProt ID: O14733
- Ras: symbol S_90; in cytosol; initial 0; levels 0-1. Ras-like Protein UniProt Accession ID: P0CQ42
- DGK: symbol S_91; in cytosol; initial 0; levels 0-1. There are several different individual diacylglycerol kinases. Diacylglycerol kinase alpha, UniProt ID: P23743 Diacylglycero
- Grb2: symbol S_92; in cytosol; initial 0; levels 0-1. Growth factor receptor-bound protein 2 Uniprot Accession ID: Q60631
- PTP1b: symbol S_93; in cytosol; initial 0; levels 0-1
- IP3: symbol S_94; in cytosol; initial 0; levels 0-1. There are three forms of IP3: Inositol-trisphosphate 3-kinase A, UniProt ID: P23677 (activated by calmodulin [3]). Inositol-trisphosphate 3-kinase B,